Candidate Homo sapiens genes, from OCR of the figure and alias matching: IL18, NFKB1, RELA, SYT1, GORASP1, WNK1, TLR4, NLRP3, STS, PYCARD

Caption: Potential mechanisms by which MCP protects against cerebral ischemia/reperfusion injury. MCP indicates modified citrus pectin. Cerebral ischemic insult may promote the expression of galectin-3 in microglia, and then trigger the activation of NLRP3 inflammasome in microglia through TLR4/NF-κB signaling pathway, which converts caspase-1 into cleaved-caspase-1. Cleaved-caspase-1 further converts pro-IL-1β into IL-1β, which is then secreted into the extracellular space and contributes to secondary inflammatory response. The neuroprotective effects of MCP on anti-inflammation through blocking expression of galectin-3 was mediated by the axis of TLR4/NF-κB/NLRP3/cleaved-caspase-1/IL-1β in microglia.
Paper: Modified Citrus Pectin Alleviates Cerebral Ischemia/Reperfusion Injury by Inhibiting NLRP3 Inflammasome Activation via TLR4/NF-ĸB Signaling Pathway in Microglia. Yu Cui, et al. J Inflamm Res. 2022;15:3369-3385. PMC9191615, F12
Pathway figure: Modified Citrus Pectin Alleviates Cerebral Ischemia/Reperfusion Injury by Inhibiting NLRP3 Inflammasome Activation via TLR4/NF-ĸB Signaling Pathway in Microglia
